Reaction: (R)-glycerate (MNXM1136254) + phosphate (MNXM9) = (2R)-3-phosphoglycerate (MNXM727604) + H2O (WATER)
Mass and charge balanced.
Compounds:
- (R)-glycerate (MNXM1136254; chebi:16659), C3H5O4, charge -1, SMILES O=C([O-])[C@H](O)CO
- phosphate (MNXM9; chebi:43474), HO4P, charge -2, SMILES [H]OP(=O)([O-])[O-]
- (2R)-3-phosphoglycerate (MNXM727604; chebi:58272), C3H4O7P, charge -3, SMILES O=C([O-])[C@H](O)COP(=O)([O-])[O-]
- H2O (WATER; mnx:WATER), H2O, charge 0, SMILES [H]O[H]

The same reaction in each source database:
- BiGG: (R)-Glycerate + Phosphate = 3-Phospho-D-glycerate + H2O H2O
- KEGG: 3-Phospho-D-glycerate + H2O <=> D-Glycerate + Orthophosphate
- MetaCyc: H2O + 3-phospho-D-glycerate => D-glycerate + phosphate
- Rhea: (2R)-3-phosphoglycerate + H2O = (R)-glycerate + phosphate
- SABIO-RK: Glycerate 3-phosphate + H2O = Phosphate + Glycerate
- SABIO-RK: Glycerate 3-phosphate + H2O = Phosphate + D-Glycerate
- ModelSEED: H2O + 3-Phosphoglycerate = Phosphate + Glycerate
- VMH: Water + 3-Phospho-D-glycerate => hydrogenphosphate + D-glycerate

Names: 3-phosphoglycerate phosphatase; D-glycerate-3-phosphate phosphohydrolase; D-Glycerate-3-phosphate phosphohydrolase; 3-PGA phosphatase; D-3-Phosphoglycerate phosphatase; R01511; acid phosphatase; N-acylneuraminate-9-phosphatase
EC numbers: 3.1.3.2 (acid phosphatase); 3.1.3.29 (N-acylneuraminate-9-phosphatase); 3.1.3.38 (3-phosphoglycerate phosphatase)
Source identifiers: BiGG 3PGP, KEGG R01511, MetaCyc 3-PHOSPHOGLYCERATE-PHOSPHATASE-RXN, Rhea 12412, SABIO-RK 10377, SABIO-RK 1683, ModelSEED rxn01099, VMH GLY3PPH
MetaNetX MNXR107034
